2-methylcitrate (cpd39032) in ModelSEED biochemistry

formula C7H7O7, charge -3; SMILES CC(C(=O)[O-])C(O)(CC(=O)[O-])C(=O)[O-]; InChIKey YNOXCRMFGMSKIJ-UHFFFAOYSA-K

Synonyms: 2-hydroxybutane-1,2,3-tricarboxylate; 2-methylcitric acid

MetaCyc CPD-25849; ChEBI 15598

Formed in:
- H2O + Oxaloacetate + Propionyl-CoA <=> CoA + H+ + 2-methylcitrate (rxn54297)
Consumed in:
- 2-methylcitrate <=> H2O + cis-2-Methylaconitate (rxn54298)